Text mining of the figure suggests these Homo sapiens genes: F10, IDO1, ACHE, CYP2C9, CYP2D6, PPBP, HSPD1, CD38, RORC, AURKB, PRKDC, KLKB1, CYP2C19, PTGS1, F5, FGFR1, PIK3CB, KDR, MPV17, JAK2, CASP7, CNR2, MAPK14, CDK1, PLAT, PARP1, RAF1, NLRP3, SELE, PABPC1, KIT, MTOR, EPO, IL6, LRRK2, ALB, EGFR, STAT3, CAT, TYMP, ERBB2, RRM2B, ASAH1, CHEK1, SYK, FLT1, IL10, P2RX7, PIK3CA, IFNG, CCL2, PIK3CG, CDK4, FANCI, PIK3CD, ALOX5, FLT3, MAPK8, RAD51, SLC25A4, CDK2, CASP1, POLG, ELANE, DGUOK, CYP3A4, TBK1, AURKA

Caption: The PPI network analysis of 85 drug-disease interaction targets according to the Cytoscape software.
Paper: Identifying and Targeting Prediction of the PI3K-AKT Signaling Pathway in Drug-Induced Thrombocytopenia in Infected Patients Receiving Linezolid Therapy: A Network Pharmacology-Based Analysis. Jiao Xie, et al. J Healthc Eng. 2022;2022:2282351. PMC9588367, F3
Pathway figure: Identifying and Targeting Prediction of the PI3K-AKT Signaling Pathway in Drug-Induced Thrombocytopenia in Infected Patients Receiving Linezolid Therapy: A Network Pharmacology-Based Analysis
